# SRI (sorcin)

Organism: Homo sapiens
Source: CollecTRI2
Regulator class: candidate transcription cofactor
Content: signed links from curated resources and from text mining of abstracts (ExTRI2); counts in brackets are statements of an increase or a decrease

Activated targets (24):
- TP53 (tumor protein p53): ExTRI2; PMID 26045737
- STAT3 (signal transducer and activator of transcription 3): ExTRI2 (2 up, 0 down); PMID 30216763, 29262638, 34153376
- MDM4 (MDM4 regulator of p53): ExTRI2; PMID 26045737
- TLX2 (T cell leukemia homeobox 2): ExTRI2; PMID 20298697
- RHOA (ras homolog family member A): ExTRI2 (2 up, 0 down); PMID 17298951
- ATF6 (activating transcription factor 6): ExTRI2 (2 up, 0 down); PMID 33960419
- CTSZ (cathepsin Z): ExTRI2; PMID 29262638
- HBEGF (heparin binding EGF like growth factor): ExTRI2; PMID 29273681
- MMP2 (matrix metallopeptidase 2): ExTRI2; PMID 29262638
- WNT4 (Wnt family member 4): ExTRI2; PMID 29273681
- BCL2 (BCL2 apoptosis regulator): ExTRI2 (2 up, 0 down); PMID 24013575, 26045737, 16934756
- MMP9 (matrix metallopeptidase 9): ExTRI2; PMID 29262638
- IGFBP1 (insulin like growth factor binding protein 1): ExTRI2; PMID 29273681
- IL6 (interleukin 6): ExTRI2; PMID 36528909
- CDKN1A (cyclin dependent kinase inhibitor 1A): ExTRI2; PMID 26045737
- VEGFA (vascular endothelial growth factor A): ExTRI2; PMID 30216763, 24337682, 29273681
- SRC (SRC proto-oncogene, non-receptor tyrosine kinase): ExTRI2; PMID 26045737
- AKT1 (AKT serine/threonine kinase 1): ExTRI2 (2 up, 0 down); PMID 29273681, 30216763, 26045737
- PGP (phosphoglycolate phosphatase): ExTRI2 (5 up, 0 down); PMID 24796664, 21109982, 24013575
- ABCB1 (ATP binding cassette subfamily B member 1): ExTRI2 (7 up, 3 down); PMID 17541155, 24796664, 28726784, 26045737, 30171603
- ATP2B2 (ATPase plasma membrane Ca2+ transporting 2): ExTRI2 (2 up, 0 down); PMID 34205207
- MYC (MYC proto-oncogene, bHLH transcription factor): ExTRI2; PMID 26045737
- ITGB3 (integrin subunit beta 3): ExTRI2; PMID 29273681
- CCND1 (cyclin D1): ExTRI2; PMID 26045737

Repressed targets (11):
- PKLR (pyruvate kinase L/R): ExTRI2 (0 up, 2 down); PMID 22338092
- TXNIP (thioredoxin interacting protein): ExTRI2; PMID 22338092
- CAMK2D (calcium/calmodulin dependent protein kinase II delta): ExTRI2; PMID 17707398
- RYR2 (ryanodine receptor 2): ExTRI2 (0 up, 2 down); PMID 15709688, 12824171
- MAPK1 (mitogen-activated protein kinase 1): ExTRI2; PMID 30171603
- G6PC2 (glucose-6-phosphatase catalytic subunit 2): ExTRI2 (0 up, 2 down); PMID 26822088
- RYR1 (ryanodine receptor 1): ExTRI2 (0 up, 3 down); PMID 17707398, 9312152, 24427308
- BAX (BCL2 associated X, apoptosis regulator): ExTRI2; PMID 24013575, 16934756
- CASP3 (caspase 3): ExTRI2; PMID 17541155
- HSPA5 (heat shock protein family A (Hsp70) member 5): ExTRI2; PMID 22052463
- ZEB1 (zinc finger E-box binding homeobox 1): ExTRI2; PMID 34163033

Targets with no sign in the literature, given a positive sign by the database's default rules (13):
- ANXA7 (annexin A7): ExTRI2; PMID 12711611, 9268363
- BCL2A1 (BCL2 related protein A1): ExTRI2; PMID 9668070
- CDH1 (cadherin 1): ExTRI2; PMID 24337682
- FAM215A (family with sequence similarity 215 member A): ExTRI2; PMID 24013575
- FOS (Fos proto-oncogene, AP-1 transcription factor subunit): ExTRI2; PMID 24013575
- JUN (Jun proto-oncogene, AP-1 transcription factor subunit): ExTRI2; PMID 24013575
- MAPT (microtubule associated protein tau): ExTRI2; PMID 34153376
- MLXIPL (MLX interacting protein like): ExTRI2; PMID 34153376
- PLK1 (polo like kinase 1): ExTRI2; PMID 24427308
- PSEN2 (presenilin 2): ExTRI2; PMID 34153376
- SLC8A1 (solute carrier family 8 member A1): ExTRI2; PMID 20298697
- SMAD4 (SMAD family member 4): ExTRI2; PMID 34163033
- SNCA (synuclein alpha): ExTRI2; PMID 34153376
